Targeting iron metabolism in drug discovery and delivery
Targeting iron metabolism in drug discovery and delivery. Bart J. Crielaard, et al. Nat Rev Drug Discov. ;16(6):400-423. PMC5455971, F2

Bone morphogenetic protein 6 (BMP6) is produced by non-parenchymal cells in the liver in response to iron stores and flux. Binding of BMP6 to the BMP receptor complex on hepatocytes, in conjunction with hemojuvelin (HJV) results in downstream signalling via SMAD1/5/8 and SMAD4, which in turn stimulates HAMP transcription and expression of hepcidin. HJV is stabilized by neogenin, and cleaved by matriptase 2 (MT-2), allowing for fine-tuning of BMP6 signalling. SMAD signalling is additionally regulated by transferrin receptor 2 (TfR2), upon association with human hemochromatosis protein (HFE) and HJV. HFE also interacts with TfR1, where it competes with holotransferrin. Consequently, when iron supply is high, HFE is displaced from TfR1 allowing it to associate with TfR2, thereby increasing hepcidin expression via SMAD signalling. Under inflammatory conditions, interleukin 6 (IL-6) and related cytokines bind IL-6 receptor, resulting in JAK1/2-STAT3 activation and hepcidin expression to restrict iron availability. Finally, developing erythroid cells confer their iron requirements via secretion of erythroferrone (ERFE), which inhibits hepcidin expression, via a currently unknown receptor and signalling pathway, to stimulate iron uptake under circumstances of high erythropoietic demand.

Automatic matches of the figure's words to Homo sapiens gene names (unchecked): BMP6, IL6, ERFE, HJV, HFE, TFR2, STAT3, SMAD5, SMAD1, SMAD4, HAMP
